ZFYVE21
Organism: Homo sapiens
Identifier: Q9BQ24
Protein name: Zinc finger FYVE domain-containing protein 21

Regulation collected from pathway and interaction resources:
1. Binding partners, no direction known: ARL6IP1 [HuRI, IntAct; PMID 25416956, 32296183]; RABAC1 [HuRI, IntAct; PMID 25416956, 32296183]

Intercellular roles and location: intracellular, intracellular intercellular related